iIS312_Trypomastigote: *Pentose Phosphate Pathway
Organism: Trypanosoma cruzi Dm28c
1 reaction and 1 gene.

1. Deoxyribokinase, EC 2.7.1.15
   ATP C10H12N5O13P3 + Deoxyribose <=> 2-Deoxy-D-ribose 5-phosphate + ADP C10H12N5O10P2 + H+  (cytosol)
   Genes: TCDM_01953
   KEGG R02750; MetaNetX MNXR97781